MNXR193676: reaction in the MetaNetX namespace

Reaction: UDP + beta-D-GlcNAc-(1->3)-alpha-D-Gal-(1->3)-GalNAc-PP-Und + H(+) = UDP-N-acetyl-alpha-D-glucosamine + alpha-D-Gal-(1->3)-alpha-D-GalNAc-PP-Und
Mass and charge balanced.
EC numbers: 2.4.1

The same reaction in each source database:
- MetaCyc RXN-22120: UDP-N-acetyl-alpha-D-glucosamine + alpha-D-Gal-(1->3)-alpha-D-GalNAc-PP-Und => UDP + beta-D-GlcNAc-(1->3)-alpha-D-Gal-(1->3)-GalNAc-PP-Und + H+
